MRPL43 (Homo sapiens): relations recorded in Comparative Toxicogenomics Database
This database curates links between chemicals and genes. Its gene-to-gene pairs are inferred by rule, often only because both genes are linked to the same chemical, so the cited papers may not show a direct effect.

MRPL43 is affected by 4,4'-sulfonyldiphenol [PMID 31601247]; CGP 52608 [PMID 28238834]; FR900359 [PMID 37730182]; atrazine [PMID 22378314]; copper(II) sulfate [PMID 19549813]; dimethyl sulfoxide [PMID 24834073]; ivermectin [PMID 32959892]; lipopolysaccharide [PMID 31059760]; paracetamol [PMID 21420995, 25704631, 31059760]; ribonucleotide; valproic acid [PMID 23179753, 25192806, 29154799]; vorinostat [PMID 27188386].
MRPL43 is in a complex with RORA.